Pathway figure: Bioinformatics pipeline
Paper: Integrative Analyses of Multilevel Omics Reveal Preneoplastic Breast to Possess a Molecular Landscape That is Globally Shared with Invasive Basal-Like Breast Cancer (Running Title: Molecular Landscape of Basal-Like Breast Cancer Progression). Zhenlin Ju, et al. Cancers (Basel). 2020 Mar;12(3):722. PMC7140033, F1

Caption: Bioinformatics pipeline. Schematics showing eight patterns of interest (including early changes, early sustained changes, and late changes) that were used as criteria for identifying meaningful changes in (A) miRNAs and in (C) mRNAs and pathways that define breast cancer progression across a panel of cell lines comprising normal-like (MCF10A.P), preneoplastic (MCF10.AT1), DCIS (MCF10.DCIS), and invasive cancer (MCF10.CA1D) cells. The red lines (A,C) indicate that miRNA/mRNA expression levels and pathway scores are higher in progressive stages and the green lines indicate that miRNA/mRNA expression levels and pathway scores are lower in progressive stages compared to MCF10A.P. (B) Flowchart showing the bioinformatics pipeline for processing of miRNA- and RNA-sequencing datasets to derive target genes and pathways. First, statistical significance analysis (as described in Methods) was used to identify meaningful miRNAs and RNAs across the breast cancer progression steps, and parametric analysis of gene set enrichment (PAGE) was used to calculate scores of the pathways. Then, a k-mean clustering analysis was used to group the significant miRNAs, RNAs, or pathways for the patterns of interest. TargetScan was applied to determine miRNAs’ targets, which were used to determine the target pathways, if the target genes are among the pathway gene membership. At the last, networks were drawn to visualize the relationships between miRNA, target genes, and pathways. None of the miRNA conforming to the expression pattern of G8 were identified, therefore G8 is missing in the miRNA set.
